BEAF-32 (Boundary element-associated factor of 32kD) (part 2 of 2)
Drosophila melanogaster, DroID transcription factor to gene interactions

Targets from modENCODE-24-JAN-11, continued:
dre4, CG5787, CG18048, Pxt, CG10365, RpS28b, Ror, Fip1, Snx16, kto, scu, CR31054, CG8726, Spn42De, CG2680, CG32638, pcx, mnd, CG11263, e(r), CG18810, emei, CG5853, Smn, CG10151,
ver, Vhl, Dsp1, Acyp2, CG5664, CG12343, Fgop2, nod, RpL9, Caf1-105, CG7326, if, Arp8, Pcyt1, CG10646, CG11334, CG32147, mip40, Cog7, yata, PolG2, CG18542, mthl14, Nca, GM130,
CG12909, Xe7, MESR6, CG33932, Brd7-9, CG17508, sktl, CaMKII, CG9399, larp, CkIIalpha-i1, mus304, CG12643, Mad1, Egfr, FBgn0035416, CG5815, CG1523, beta4GalNAcTA, CG31908, FBgn0267912, Mkp, CR33221, Art4, CG5577,
HEATR2, fs(2)ltoPP43, ValRS-m, robo2, CG13344, PIG-A, msd5, CG4615, CG6180, Plp, FBgn0026753, CG11279, ash1, Ctl2, CG7655, LSm7, Rab26, lqf, Hipk, CG7650, Ppat-Dpck, Agps, spd-2, CG14285, CG10171,
TfIIA-S, AlaRS-m, Sox14, Taf8, Hao, lace, Mcad, Usp15-31, CG5131, Gfat2, MESK2, zetaCOP, Ent1, CG14818, Rb97D, Fbl6, Aatf, Srp9, Dic1, Mat89Ba, Edc3, CG14341, tty, Treh, Alg3,
Thor, DENR, CG1344, S2P, RpL37A, PolI, wmd, ATP6AP2, Su(Tpl), Act42A, MAPk-Ak2, CSN5, Rtel1, Enoph, Xpac, CG31800, Odj, eEF2, jvl, CG14210, Ent2, Itpr, conv, Mis12, CG10462,
Actbeta, su(r), HIPP1, CG6999, CG6299, Sws1, Lnk, CG8950, CG1824, CHOp24, CG31064, CG15073, fra, CG30008, CG31957, Piezo, g, CG7332, Sce, gdl, moi, CG31278, CG6700, Dip-B, ScpX,
trem, nxf2, VhaM9.7-c, hyx, Polr1F, mRpL43, Nprl2, CG2004, Pp1-87B, CSN1b, Idh3g, FucTB, Hus1-like, Tsen54, ph-p, CG13609, CG33099, CG2875, Ggt-1, CTCF, CG7367, CG5056, yem, COX7AL2, snama,
mei-9, CHES-1-like, ND-B17, Usp14, Actn, rec, heix, mthl9, CG1785, Ttc19, ken, CG17493, CG2931, Alr, Prx6a, MED19, kra, CG7824, CG7168, Plc21C, TfIIFalpha, Pef, Pex11ab, Grip71, CG5250,
CG5199, FBgn0259700, CG42365, ens, CG7694, CG17294, CG31301, CG11560, CG8765, CG13197, zfh1, CG42238, Src64B, BtbVII, CG14636, Trmt112, Polr2L, CG1418, Sting, Fadd, CG3065, CG11927, wfs1, mRpL16, betaggt-I,
CG34423, CG34290, Pldn, Pdk1, Nsf2, CG18508, RN-tre, GstE12, PolD1, AP-1-2beta, PolE2, mib2, Phae1, Nup98-96, Sfmbt, Mfe2, m-cup, CG7914, CG8841, Pbp45, COX8, barr, CG17141, CrebA, Arp5,
Ubc6, Irbp, CG9919, CG14435, CG32110, Hmgcl, ValRS, mGluR, JTBR, AP-1mu, CG3638, PolG1, Smug, Diap2, Arglu1, ric8a, CG8281, GCS2beta, CG7370, CG33096, Dgkepsilon, CG13560, bchs, CG13813, CG5888,
CG7692, cu, pira, Arl6IP1, Ufl1, Idh3b, siz, atl, CG4313, RpL24-like, Pbp49, drosha, CG32857, Crag, Tob, Rpp14b, CG4598, CG6592, Brd8, NdufV3, tud, Lsm11, CG7194, CG9391, RpLP1,
CG5346, Surf1, Cpsf73, Urod, ninaG, NSD, CG31495, CG3356, CDK2AP1, bys, BckdhA, CG33111, Pex10, Tbca, Rcc1, CG8500, rad50, Sp7, RpL41, Rbpn-5, bgcn, Syx16, unk, CG34315, Pif1,
mRpL33, simj, AGO1, Cip4, TrxT, vkg, nudE, uzip, CG30100, CG7029, Rbcn-3B, CG14543, Dph5, MagR, EndoG, Rpn3, Exo70, CG15446, Cyp1, Prosalpha5, HPS4, CG1161, Cox10, CG11333, NdufA3,
CG14187, CG6983, RpS30, Pka-R2, Pbgs, AspRS, tej, CG16972, CG2162, eIF4EHP, CG8635, Lamtor1, Gmppb, mRpS17, SmD2, Prx6b, FBgn0027885, NetB, mio, CG13423, CG13667, Baldspot, Mob4, CG6569, eRF1,
Nop56, mh, CG12773, wech, CG14434, CG3587, Nadk1b, f, Pgi, Ugt36A1, Tango10, meso18E, GatA, CG8135, CG5641, CCT2, CG14671, Bx, Svil, Sps1, Kdm2, CG8745, CG12057, pit, ex,
CG4953, CG3815, cutlet, mod(mdg4), wda, koi, CG4866, pie, Ttc7, Surf4, Myo31DF, Blm, dmrt93B, FBgn0038052, CG3040, CG4860, Aprt, uri, FBgn0261548, Sbat, CG8565, CG15083, PIG-Wa, GCS1, Irk3,
FAM21, eIF3e, CG33969, Tsp42Ej, abs, CG7049, Coq8, NKAIN, CG10492, eff, viaf, Liprin-beta, CG30159, CG5808, CG7148, CG5676, dbo, CG15914, mthl1, lectin-24Db, Sap-r, CG5854, mRpL21, CG17562, Pvf3,
CG3894, MED6, Pitslre, fus, CG31342, PyK, mip120, CG15536, shakB, Cln7, PSMG1, CG10660, Mpcp2, CheA29a, CG14545, CG12493, CG7054, Sec61gamma, CG9344, Dim1, CG31998, CG32817, CG1677, CG31223, Spt20,
ACOX1, CG32640, CG1578, spz, alpha-Est10, CG34213, FBgn0037744, Klp61F, CG32365, Gabat, crn, Hibch, Tre1, CG4497, Mgat2, sws, CG33303, RpL13, NANS, bora, Dhod, CG13516, Manf, Wwox, CG8461,
RpS15Aa, Lrrk, scrib, JMJD5, Patr-1, alpha-Man-Ib, CG12811, gogo, zpg, lwr, Arpc3B, Ctr1A, GAPsec, rudhira, Smu1, Rpn9, Ars2, Ythdc1, Targ3, Cdc7, Try29F, Mybbp1A, CG9578, CG3704, CG2059,
Upf1, CG7810, CG13887, CG10984, Rsf1, disco, Mtap, Ance, oaf, CNBP, MED8, HERC2, mRF1, CG14488, mthl2, RfC4, CG3760, COX4, Spg7, rtv, CG32176, CG4935, CG14322, Spn88Eb, CG1307,
CG10321, Arts, Doa, Mgtor, CG12659, eIF4H2, PIG-G, CG12768, Naxe, CG17959, SMC3, CG14414, FBgn0032340, alpha-Est7, Ccm3, mAcon1, CG7289, CG4743, Gpdh1, CG2617, Rph, CG4318, ND-MLRQ, CG2540, Patsas,
Cul4, CG17636, CG15818, Sps2, mRpL32, Evi5, CG4456, Chd64, dgt3, CG7453, CG12134, MEP-1, RAF2, CG11791, CG30015, CG15601, Pfdn5, Rbm13, sds22, alpha-Catr, nudC, Tim9b, CG1703, Tina-1, CG34015,
ICA69, CR33255, Ifrd1, CG6236, Hsc70-3, CG1738, PAPLA1, ema, cana, Spt-I, Nmda1, Gss2, Naa80, CG1513, pck, PIG-O, Dlc90F, alphaCOP, mTerf3, Rop, RtcB, FBgn0262511, HUWE1, Fs(2)Ket, Adck5,
tws, CG1463, CG5916, mRpL1, Asap, dwg, Coop, nito, psq, CG4074, kuk, Inos, CG11858, CG15347, l(1)G0020, Cnot4, pho, TppII, Hs6st, Magi, CG11710, Vps52, PIG-L, CG11523, mdu,
CkIIalpha-i3, CG2812, Usp12-46, Lmpt, twin, CG15908, Mtch, pths, Hinfp, Plzf, daed, Men-b, CG1440, SppL, Rpn13, tay, Gyc76C, CG11456, CG13088, CG42245, PGAP5, CG1407, CG10413, CG31898, mts,
Mipp1, Serinc, SIDL, icln, CG40045, CG10208, FBgn0032915, bwa, RNaseZ, raptor, Smurf, CG17233, bon, Prosbeta1, SelG, Gart, HmgD, mRpL51, CG30033, CG8173, Pdcd4, CG3847, Sas-4, Snx1, Uch,
coro, Rab27, CG3625, DnaJ-60, Rif1, CG2246, TTLL4A, RhoGEF4, Fntb, MFS18, CG5592, TTLL5, Psi, Sik2, CG13295, Acsl, Tfb4, Iswi, LSm-4, CG33228, CG32809, SdhD, Atg10, Gr63a, Cp110,
JMJD4, Trxr1, Trs31, CG30379, Mgat1, CG11122, dop, CG11396, CG12253, Rcd5, CG33523, SF2, insc, CG30178, Gem2, Grx3, qm, CG5861, Gr59e, CG4069, CG6195, PolE4, CG8728, CG30323, CG15098,
CG7115, Ripalpha, CG11052, Pgd, Uba2, Ndf, Ythdf, mRpS23, CG7857, Bx42, kud, UQCR-C1, Dlish, CG43066, Vps35, CG14811, grp, ZnT86D, idc, RpL36A, CG10866, tapas, Tspo, DCTN3-p24, Ahcy,
CG33557, cv, Sam-S, CG33461, Dhfr, Atg16, Rac1, Lam, Cap-G, Ptip, CG15812, Rrp1, CG9427, MED24, Cyp6u1, CG15432, CG5262, FBgn0261593, CG14834, CG12219, Golgin84, CG32069, Jarid2, stai, stas,
cmet, Msh6, EloB, Sp1, CG5274, Dbp73D, CG13123, Mrm2, tzn, ND-15, cert, Tmtc4, CtsL1, lectin-22C, CG11601, gish, CG31368, CG5104, sp3, CG11597, CG10874, cv-2, JMJD6, me31B, CG6144,
Rab19, ais, CG42445, UGP, CkIIbeta, CG12877, MTF-1, CG14218, CG34164, Non1, GILT1, Orcokinin, Ssu72, crc, CG3430, Rtc1, CG31636, mge, Eps-15, Arf4, CG30428, CG5742, CG11257, Sf3a1, CG7430,
CG3168, eEF1gamma, CG17754, CG1910, Trp1, SerRS, CG17985, CG4230, mRpL24, CG13334, east, CG4951, Paics, CG33635, CG1847, l(3)07882, Sec71, CG44098, Hsdl2, CG18324, Tgs1, Wdr33, Ice1, mrva, sea,
CG6833, Tim10, chic, ubl, borr, Grip, CG34313, GlcAT-S, CG10417, retn, CG3735, Prp16, Sec6, vir, Grx1, CG7789, Pus1, eIF4E6, loj, Nazo, dgt6, CG7506, CG18269, CG30286, Coq9,
CG9114, eIF3m, nmdyn-D6, CG14689, side-VII, Argl, CG10214, NHP2, CG6865, CG4984, CG14864, Flad1, Cog2, Cdk7, Arpc1, emb, CG8526, Jasper, Sry-beta, ap, Drat, CG9304, nanos, CG15404, CG13933,
Ice2, CG5568, CG34112, Tig, drpr, CG9961, CG15445, CG6136, l(2)k09022, CG2147, DAAM, Acat1, CG12744, CG4440, Tollo, e(y)3, CG11076, exu, Idgf2, tey, CG3793, asl, Aos1, CG8036, CG4927,
CG12713, Dpck, EDTP, CG6769, CPT2, Dis3l2, Trm1, SmB, CG17328, TSG101, Pino, CG14020, CG6083, p24-2, ago, Hira, mav, TBPH, Pdp, CSN6, Nepl8, Hacl, ArgRS, Charon, Hsp23,
Nhe3, CG14966, CG3655, bdg, CG9436, CG8314, Lint-O, GEFmeso, FBgn0265434, Arl1, Git, Dd, CG2200, Pis, Zmynd10, Wsck, Ercc1, Gint3, Polr1C, Mfap1, CG9951, Pdrg1, Ald1, aus, RpS27,
APC4, cdi, Lis-1, CG3191, Tmep, CG2003, CG32808, scramb2, CG30001, Dci, FBgn0034967, CG12341, CG10041, KdelR, Sec24CD, eIF4E1, RpL14, CG14314, mRpL37, CG5793, alt, S6kII, oys, CG14764, Sumo,
MRP, ATPsynepsilonL, TAF1B, l(3)neo43, Hou, PIG-U, Atpalpha, CG12929, Cypl, S6k, CG1582, GABPI, CG30467, CG34012, PQBP1, rswl, Fsn, Oatp30B, CG7656, Ltn1, nemy, rogdi, CG32115, CG33272, woc,
CG15814, hfw, mRpL15, sev, nSMase, neb, elm, TrpRS, IntS12, RhoGEF2, anox, levy, dpa, Ing3, CG8188, TM4SF, sicily, SrpRalpha, Tmf, CG3223, Hr78, Cen, rho-5, c(2)M, CG10803,
CG42566, NijC, c12.2, Vps33B, p47, Sod2, Klp3A, a6, CG11593, Set, CG2698, Tbc1d22, CG7706, CG33981, az2, Rox8, CG5886, Lgr4, heph, Ssl1, Traf6, srw, Pcd, CR31953, CG14937,
ZIPIC, CG5174, CG11755, Tsr1, Btk, CG12128, ND-18, MED15, rngo, Buffy, ReepA, CG14645, CG13919, CG4570, botv, CG8441, CG13585, CG12024, CG5532, CG7627, mei-P26, MCU, endos, FucTC, gpp,
Zpr1, CG6923, CR12460, Mkk4, RpS11, Sec63, Unc-115a, ND-B12, CG9875, CG11267, mRpS28, svr, CG10616, CG31717, Nopp140, Vrp1, Dad1, fz4, CG42258, STUB1, lt, ZnT49B, cni, CtsF, CG33506,
Hnf4, FBgn0019948, wash, sgl, PlexB, POSH, pic, GlnRS, CG30161, peg, Nepl19, Zip88E, rump, CG31875, mRpL12, CG3253, CG2063, Tailor, tra, CG8132, Rok, tko, CG1812, CG14442, Daao1,
Membrin, RanBPM, dUTPase, CG2915, CG4968, CG9346, RIC-3, CG10934, l(2)k05819, Atg4b, Myd88, Fpgs1, RhoGAP71E, CG10375, Sfxn1-3, CG1927, mars, alpha-Man-Ia, phr, DCTN1-p150, EMRE, RyR, Rubicon, Fancd2, RhoGAP54D,
IKKepsilon, CG31546, CG9135, CG11123, CG10333, Golgin104, Slmap, stx, mRpS11, CG31922, Edem1, Mo25, CG6345, CG12091, CG34250, Spn88Ea, otu, CG3071, HmgZ, Spt6, CG1113, CG3662, Dus4, Cont, Nup50,
Mettl3, CG4332, Chd1, Gclm, Hrs, tkv, Atg18b, rb, CG16957, CG42615, CCT1, Aladin, Prp38, CG31041, Prp5, mRpL44, CG7102, CG34308, Liprin-alpha, CG31122, Hsc70-4, CG11999, Elp3, Rpn7, ThrRS,
nclb, fzy, ArgRS-m, sordd2, Ufd1, blanks, CenB1A, CG42379, ttk, Stat92E, Not11, Wdr37, Cdk5alpha, Ptp10D, CG2611, CG12375, cold, COX7AL, loco, CG11342, CG11703, Ero1L, tst, CG3548, Mnat9,
lncRNA:CR32582, Herp, CG7182, Naxd, Rho1, axo, CG3527, Nxt1, mats, gb, l(3)05822, CG30380, l(2)gl, janA, SNRPG, CG7639, Alas, CG34310, FBgn0038639, Kap-alpha1, Vps13, Vha100-1, thr, CG14450, Top1,
CG5359, eIF3c, FBgn0034496, CG11980, CG4174, Arf6, Z600, mRpL22, scaf6, CG5445, U2af50, Rala, mnb, CoRest, AIF, FASN1, Pym, CG10979, Mcm5, CG1575, Drep2, Nmd3, Vps60, RPA1, su(w[a]),
sll, CG8004, CG8414, IntS4, PNPase, dom, CG13603, CG5087, Nhe1, fs(1)Yb, VhaAC39-2, Rlb1, Pfk, Ziz, aft, CG9801, SCCRO3, dpr2, Zw, MED31, TM9SF4, Srp72, escl, asun, lin,
Larp4B, Rsbp15, MED16, Tsp97E, CG10418, RpS9, CG9839, Ephrin, sac, CG6567, Stoml2, asRNA:CR17025, CG17361, CG8067, CG10737, TMEM216, ZnT77C, EMC3, Nop60B, CG17683, Nnp-1, CG15435, Hmr, Galphaq, kermit,
CG42518, FBgn0041161, P58IPK, PGRP-LD, noi, lap, Naa20A, Nf-YB, CCT4, CG7071, Tsf3, Dgat2, mys, CG2991, Fas3, Mkrn1, Dhps, yps, CG4730, Nup44A, CG4452, CG5938, Nurf-38, CG13016, beta4GalT7,
frtz, Mapmodulin, RpL21, Pdha, CG6961, CG2211, Rab3GAP1, Prosalpha4, SrpRbeta, CG14480, Nepl20, Alg9, Gpat4, CG15629, Spase12, AMPKalpha, mkg-p, Mesh1, CG3386, CG7841, vnc, not, CG14502, CG5611, Fis1,
CG9727, CG6686, Septin1, Coprox, Srrm234, Tcs4, CG33986, CG31937, ifc, CG3407, Pomp, Ulp1, RhoL, X11L, mura, CG17721, CG16717, CG3045, Adss, CG15099, FBgn0032679, Xpd, CtsL4, Fitm, nrv1,
FBgn0050497, CG14102, CG8142, Hasp, CG31493, Cdc45, Cpsf160, CG10077, puc, CG7101, CG8155, CG4709, Mcm6, Ack-like, CG8031, nmdyn-D7, Cfp1, Kr-h2, GatB, CG17266, CG14969, Cpsf6, PIG-M, CG9175, CG8545,
CG31683, Nost, CAP, Ku80, roh, p, Arp1, Rtnl2, CG3740, CG12213, ana3, CG18596, aPKC, CG9515, PNKP, Mtl, Pex2, XNP, CG6000, CG32772, CG30394, CG14262, Unc50, Dgp-1, DCTN5-p25,
CG5835, Tpc1, CtsK1, Rbf, eIF1, Pcl, mRpL30, rols, pkaap, CG1571, emc, CG32276, Ppox, CG31141, Shrm, Zaf1, Mtpalpha, Gem4b, shv, Pisd, Nnf1a, Rpp14a, mtsh, Rassf, Sirt2,
mRpS22, scramb1, ms(3)K81, RpL39, Schip1, Exd2, Pvr, CG8668, Sou, ATP8A, Sh3beta, CG8939, CG3448, how, CG14710, Pxn, Wbp2, rictor, Atet, Sar1, BI-1, Gga, Lcch3, CG11839, Polr2F,
PGRP-LC, Gk2, ND-23, CG10376, Rrp40, CG42489, Gr61a, CG10516, CG14613, CG18870, Hel25E, CG3085, Zip99C, jing, CG31915, eIF5, CG11403, CG16952, SLIRP1, capt, vsg, Cth, plu, RpL18, MCPH1,
CG34039, Asciz, gbb, Bap111, Ufsp1, mei-38, CG17264, CG8089, Cpr, Tdrd3, Hakai, RpS23, achi, Rip11, Hsf, CG9328, hrg, Opa1, Spec2, FucT6, Nap1, Cf2, fu, CG13367, CG17378,
CG1492, CG8642, CG12182, Ufd4, CG12236, CG7849, ksh, CG8206, FBgn0267727, Gcn5, phol, CG32281, CG18476, Sans, AcCoAS, tHMG1, Ho, CG42788, FBgn0016700, CG6293, Tdg, CG8673, grsm, CG31548, CG8191,
Csk, Arc42, holn1, prd1, RpL38, Etfb, Vsp37A, spict, Prosalpha3, CG18853, CG3198, yellow-f2, ms(3)76Cc, CLIP-190, JIL-1, Mer, CG15011, ath, Uck, CG1888, shop, spen, Pop2, CG8300, ADD1,
REG, CG17760, CG9630, CG15650, Tmem63, gammaSnap2, alph, Paris, cag, CG14451, FBgn0003887, CG10209, IP3K1, Ipp, CG1640, ENGase, sloth2, ash2, Rbsn-5, Wnk, Coq4, RpS17, alphaTub84B, Alg11, Gen,
CG1647, goe, wus, Dera, CG9356, pcm, Cks85A, CG11200, shn, fend, GstE13, CG30383, CG10916, slmb, CG14805, CG1636, Myt1, CG9662, conu, Gp93, EMC4, CG12935, Moe, pygo, RhoBTB,
Saysd1, Dip-C, Chro, Rpp20, SmD1, CG12576, hid, Hsepi, Mccc1, gukh, Noc2, CG32344, CG32066, RpS28-like, CG7611, Prp40, Sms, Gel, CG32579, CG7755, CG8929, CG6766, Sym, CG32812, Abl,
hep, Cog1, Nup37, Lrpprc2, mRpL17, CG3618, CG17544, CG9967, defl, Flo1, aop, Mms19, CG15362, Cep135, tum, CG4025, Gp210, Dpm1, klar, Mettl4, TBC1D5, FBgn0001981, Csl4, CG5989, UQCR-6.4,
TM9SF3, BubR1, CG5510, RpS19a, trio, RabGGTb, Nup58, RhoGAP1A, Itgbn, Tap42, Indy, Fmo-2, Fdh, CG12096, CG34203, Vap33, FBgn0262735, dia, robl37BC, CG7724, VhaM9.7-b, CG7239, HisRS, CG3857, krimp,
ppk6, Flo2, alphaTub84D, brm, CG5498, CG15930, kipf, Cipc, FBgn0015393, CG31705, CG15628, rdgBbeta, FBgn0050007, CG14757, CG14052, RpL32, mtDNA-helicase, CstF50, CG11035, CG7728, bigmax, COX7A, Arp53D, Tbc1d8-9, dhd,
RhoGAP16F, Mhcl, Taf11, dlp, sta, CG15711, CG17681, CG8312, CG14440, Blos4, CG12608, veli, Polr3I, nrv2, CG15653, elav, Mbs, CG12093, Su(z)12, CG18178, Hgsnat, Wdfy2, spdi, CG10555, Su(P),
Oda, myo, nuf, CG18004, Hacd2, Ptp52F, Ak2, CASK, MED25, CG16787, CG9775, S, CG9663, CIAPIN1, CG42371, POLDIP2, Dredd, RpL37-1, CG9147, eIF6, pav, Tmem43, garz, srl, PhKgamma,
ND-MNLL, Dh44, CG30338, pnut, tth, Sirt1, Su(H), Apl, CG9981, HDAC3, CG15535, c11.1, CG30096, wde, FBgn0035411, Fancm, AANATL4, CG7646, abo, stau, CG34409, CG17221, yrt, PrBP, Slimp,
CG5021, janB, CG6984, APP-BP1, CG14860, hfp, Cand1, ND-13B, Hr83, aay, PPP4R2r, D1, CG6511, beta4GalNAcTB, PolA1, Trax, CG11030, CG7600, alpha-Est8, CG31248, Diap1, CG18094, pins, mael, Rm62,
Nep1, fbp, CG10494, CG33298, CG14478, CG12895, Oga, Clbn, Atf6, Phb2, orb, CG17249, CG14883, CG9855, tor, ssx, CG13829, Zasp66, CG42271, CG1801, pigs, CG31075, CG5569, stg, CG10731,
CG6693, Galt, Dph4, FBgn0259195, GstZ1, Nse1, Pi3K21B, neur, CG18749, CG3726, CG14260, TFAM, CG15880, Sras, Start1, RpL34b, Kaz, Ns4, CG14036, Prosbeta6, Cchl, Snx3, Eato, Droj2, pnt,
Rfx, Tps1, Pgam5, CG7785, CG4455, nst, Alg2, CG14722, Nup93-2, foxo, Blos1, eas, Polr2E, ocm, Dp1, Taf12, Peritrophin-A, dx, CG1371, TBC1d7, Smyd5, Rh5, amx, lqfR, CG10347,
Tango6, Cyt-c1, Zn72D, Usp30, Sgt, SmF, CG3500, pen-2, scf, CG7006, CG10307, nopo, Arpc5, CG10576, bonsai, Nt5c, CG31142, Stip1, Npc2a, Cpr47Eg, Acp98AB, Usp1, CG3552, Sry-delta, Prp3,
THADA, CG14932, srp, brwl, Stam, CG33217, mTTF, E2f1, Pex13, sesB, Klp10A, ATPsynD, CG32573, CG7988, IPIP, Snap29, CG7083, CG14711, CG1231, FBgn0031308, Surf6, Lsm12a, SCCRO4, Picot, Pi4KIIIalpha,
CG10038, Synd, Nubpl, eIF2Bbeta, Hexo2, Gdi, FBgn0028665, CdGAPr, CG31687, Vha100-2, MYPT-75D, CG31156, CG5112, lok, CG3420, CG6607, Tsen34, CG10338, CG14005, Flacc, ldbr, CG13077, ihog, MED17, Gli,
CG42556, CG9776, ssp, betaGlu, CG15042, CG14903, Xrcc2, YL-1, CG34298, Gk1, FBgn0033466, Ipo9, CG33169, Myb, SdhC, ECSIT, CG10055, Spx, FBgn0011571, CG7065, CG3902, CG2519, Gss1, mRpL13, Hecw,
spin, Fbxl4, dah, par-1, U2A, FBgn0036615, CG30291, dsd, Cox11, twf, CG3163, cactin, CG5986, Elp1, Wdr62, CG5181, D19A, Sik3, fand, Nt5a, mRpS18C, Rack1, CG32407, MED14, FBgn0038220,
mus312, CG42239, Nrx-IV, Nt5b, CG31347, Uba4, CG2310, Atg18a, thoc5, HDAC6, Prp8, CG31673, vret, Met, CG31793, Cadps, CG7920, mre11, Pex1, Saf-B, ova, CG15824, SWIP, CG9231, Ten-m,
nAChRbeta2, CG31224, Lrch, CG9444, ArfGAP1, Pdp1, CG9018, Nf1, Usp2, crq, CG6340, CG4751, twe, CG12279, CG42455, CG31145, CG6927, NTPase, CG17271, Atg12, Art8, CG1265, Task7, Ssrp, CG30109,
Septin5, E(Pc), CG33460, Coq2, Pnn, Hmbs, Rab2, wdn, CG14803, Zfrp8, Inx2, Anp, CG4045, CG13398, dpr19, CG7798, Tbcb, Lamp1, fln, Prosbeta3, CG34194, FBgn0031842, Ire1, Nup75, CG8066,
lncRNA:CR32027, AsnRS-m, Tango2, CG5731, CG34133, CG32137, GC1, CG6294, robo1, SmydA-2, Tmem131, CG7800, eIF4A, ppan, CG34149, CG15717, Trmt6, CG10068, CG14770, wake, gNacalpha, CR15345, CG32264, Ubc7, Sld5,
Or9a, CG14100, Rich, sno, CG13192, hyd, CG34138, Snrk, Aasdh, sqz, lute, bsk, Cul1, CG5850, S6KL, Rme-8, Atox1, CG15213, CG7840, CG7544, eIF5B, CG9643, CG11504, CycK, csw,
Srp54, FBgn0019947, CG10011, CG5902, PI31, Top3alpha, FBgn0036546, CG33155, RpS5a, FBgn0026370, mbo, ush, mrn, CG9953, Tbc1d15-17, CG33672, sty, CG13807, Polr2M, Irp-1B, CG12237, Nufip, jar, wge, UbcE2H,
Sec16, Su(fu), Atg8a, Stim, Pgant35A, CG12010, SKIP, Raf, Brf, Nek2, Klc, crim, hng2, Lerp, CG17272, CG34355, CG4101, Pex19, CG30122, Nsun2, CG32262, exd, CG34174, CG13029, ec,
Unc-76, AnxB11, KLHL18, cyp33, Psa, CG9986, LanB1, CG31229, EMC5, FBgn0259147, Rpn6, Mnn1, Sbf, FBgn0031912, CG9902, CG7484, Sin3A, CG2258, CG5327, CG6966, CG3224, CG13806, CG14321, Glg1, Nadsyn,
RpS20, Gyf, fzr2, TTLL12, EMC6, step, ZAP3, ImpE3, CG9915, put, Ppcs, alpha-Cat, CG11699, CG18278, IntS14, Prp6, FBgn0259705, ATP7, Ada3, Vps26, CG10638, CG11777, rtet, Rbp1, eIF4G2,
lush, EMC1, CG30120, Kr-h1, DNAlig4, CG3257, Orc4, CG34208, tHMG2, CG18586, sdk, asf1, CG9386, shtd, CG12177, Brca2, CG31381, Gorab, CG7903, CG7149, Orct2, Polr1E, mEFTu2, ck, jagn,
CG18858, Larp7, Pgk, Scamp, ClC-b, pea, PsGEF, CG31637, Sin1, Smg6, Naa40, CG4364, nenya, IFT57, rdx, CG6443, Eip75B, MICU3, GAPcenA, CG3342, Sf3b6, Daxx, Tsp86D, CG31643, Mondo,
Pten, sw, CG42554, nan, CG17230, Ubi-p5E, CG34348, Ide, CG15317, CG8993, Mcm10, l(1)10Bb, Sema2a, Cdk1, skd, Ced-12, CG42395, FLASH, E(spl)mbeta-HLH, Acp95EF, Klp64D, CG9107, CG33090, f-cup, SMC1,
saturn, Cirl, Sln, CG32017, Ypel, Jheh1, kuz, Tango5, CG9933, SmD3, ND-B14.7, mRpL49, CG34002, Ppt1, Ccz1, MetRS, CG6610, Adsl, PIG-T, Kpc2, egg, CG8818, Eph, cos, ytr,
dup, DCTN4-p62, Socs44A, CG1792, CG7139, anne, LTV1, Hers, msd1, CG17896, TfIIB, CG14907, Tsp42Ee, Ubi-p63E, Scgbeta, CG14646, wap, HP6, Syx1A, Argp, CG11562, CG17343, rho-4, CG9853, CG34293,
fwd, CG15456, scra, Pi3K68D, CG16953, CG14270, Arpc3A, Cpes, CG8149, CG11034, CG13339, Cht2, FRG1, CG17764, dnk, Cdk5, HtrA2, CG3156, Epp, CG7322, CG6276, ph-d, Neos, Spf30, CG6985,
fwe, AIMP1, spn-B, Syp, CG4239, CG7352, MED1, CG1943, agt, alpha-PheRS, RpS6, CG8399, Arp3, CG11882, MED26, Spn, CG34140, SCOT, Sur-8, CG8675, CG8839, Prosalpha6, Cyp12c1, Pglym78, CG7556,
CG4502, l(3)72Dp, Tip60, CG7408, CG13220, CG18259, fdl, Cp190, Ts, Tmhs, Mvk, CG9410, subdued, CG1737, CG9084, Cdc37, Rbcn-3A, CG12920, GstS1, Spred, Nthl1, Septin2, CG12290, SmE, CG30108,
CG8860, RfC38, CG5039, geminin, CG32100, Sbp2, CG3634, Set8, pyx, Obp99b, EMC8-9, Su(z)2, angel, CG33769, CG13001, Sos, mus301, Dis3, Sec10, Uxs, Syx8, Swt1, CG14721, Vps13B, Rpp21,
CG10165, CG17219, Dhdds, CG11247, CG9988, GlyRS, CG8097, CG5334, CG4768, 14-3-3epsilon, CG12321, HemK2, atms, FBgn0261882, Tbcd, ND-51, mbt, Rpt3, lva, Mocs2B, CG30059, Shawn, Rbp4, spg, wts,
Kebab, CG11983, CCT7, CG4424, CG30466, FBgn0010812, mTerf5, UbcE2M, CG1764, Bgb, Nup35, amd, MFS15, Ns3, cup, CG15561, Elp2, FBgn0037010, spag, tra2, CG11975, Syx13, CG17260, sowah, PH4alphaEFB,
Neb-cGP, CG6171, RpS4, Pex16, CG7632, CG4880, Nemp, Hpr1, insb, CG7747, CG17528, CG6282, CG34430, fzr, Act57B, CG4617, CG10681, Vps13D, Hil, CG7069, Plod, WASp, Best1, lolal, SP1029,
Gp150, CG31549, Tgt, eIF2D, Ssadh, Ccdc114, UQCR-14, Rap1, Rsph9, CG6073, Vps16B, Tace, CG11836, CG34029, PDCD-5, bcn92, AdipoR, CG14464, Hmt4-20, Ppa, FBgn0036660, insv, CG34242, dgt2, CG10512,
CG31344, MED28, CG17715, mth, NAT1, anchor, Nipped-A, Tango9, Kcmf1, CG5126, Pi4KIIalpha, Nacalpha, CG7745, CG6028, CG14252, Aps, Tg, Acn, CG30392, NimB5, sax, pad, galla-2, Gs1l, CG11695,
Fit1, Ak6, Fim, CG9641, CG44774, CG5516, BNIP3, Edem2, CG1603, RhoU, CG9593, Pink1, CG30373, dome, ND-ASHI, PDZ-GEF, RpS15Ab, CG42353, AIMP2, Mgat4a, CG14777, CG18536, tsr, Nup188, CG32221,
CG4572, CG5235, mRpS6, Prosalpha1, NiPp1, Pect, Spps, Acp63F, CG7276, msn, phr6-4, mRNA-cap, Lsd-1, Usp5, sbm, CG2614, Shmt, CG42233, CG7741, Dbp21E2, CG5555, CG7460, stc, ALiX, FBgn0261353,
Sox102F, Suv3, CG8043, Trx2, RluA-2, CG13795, fsd, Alg1, Hsp110, CG14879, SCCRO, hpo, CG15308, gcl, RpL26, CG10973, CG14561, CG5961, key, qjt, CG3032, CG8834, Nnk, CG8319, opm,
CSN8, mRpL11, Polr3H, Fcp3C, P5cr-2, MFS14, ssh, Ctl1, Claspin, dbe, CG11007, Elp6, Amun, Ns2, CG8209, CG42324, Utx, melt, CG15922, CG11180, ATPsynE, FBgn0259234, Pdxk, OstDelta, CG5953,
CG30195, FoxP, gwl, CG12129, SoYb, Vml, CG2811, Lhr, CG12084, sug, CG16756, Grip91, CG42360, FBgn0000409, CG3104, Slip1, Pak3, Dhx15, Cdk4, CG2076, GstO3, CG33514, mEFG1, E(var)3-9, CG4004,
dpr14, CG5033, PCNA, Tom40, tup, CG4678, CtsB, xit, pon, FBXO11, IscU, CG11737, da, CG8060, CG17600, CG5515, mud, FBgn0053199, Slh, Lk, CG2608, CG9008, Krn, chrb, Rca1,
Pus7, PIG-Q, CG10931, Exo84, Sf3b3, CG15118, pst, bs, CG11586, CG9588, san, mrt, B4, mi, hrm, RpS14a, CG8768, sstn, pio, eIF3j, Chrac-16, Lamtor3, unc, FBgn0025687, Obp47b,
Ank, Rat1, CG7601, PolZ1, roq, Sirt7, ana2, CG8152, CG34404, fh, Tnpo, CG6791, Pof, RpL40, St1, CG5003, Ankrd49, Nedd8, eIF3f1, CG7523, CG13901, blp, ATPsynG, papi, rdgA,
Hem, cnir, sbr, MCTS1, Nubp1, Coq7, GalT1, CG34283, ntc, Pc, CG14715, Sfp24F, CG32599, Ctr1B, snz, Pus10, mRpL47, CG14352, Tbce, tef, UQCR-C2, CG34396, mor, ZnT63C, Archease,
NFAT, l(2)05714, mRpS16, CG2691, Cog4, Kat60, CG10467, CG31431, yl, CG11807, FBgn0261241, CG17768, bbx, LanB2, eEF1alpha2, ATPsynC, Prosbeta5, CG15412, CG13623, CG17776, CG32313, CG6066, nbs, CG11382, Vps24,
ND-B14.5B, Rpn11, CG11125, CD98hc, Rhau, Rpe, CG32263, CG14868, CG7550, Nrd1, HIP, CG13373, Fbw5, p115, Phf5a, cN-IIIB, CG7997, CG42391, CG13386, CG14174, wuho, hpRNA:CR32207, CG14135, CG3436, grk,
eIF2beta, Cbp80, Gprk2, Srrm1, MP1, Egm, Gle1, mRpL27, Gcna, Vha16-1, Usf, fbl, smid, sti, Pif1A, PMCA, CG17385, Rga, ND-PDSW, Cdc27, CG3589, MAN1, CG17002, CG10137, CG32641,
CG17129, Grasp65, CG8435, Ykt6, GstT1, CG3149, UQCR-Q, Tcs5, VhaPPA1-1, mtd, Hs2st, PICK1, Smg5, cin, Jupiter, kcc, CG6678, Lcp9, bic, frc, pbl, Vps50, CG16812, sol, Ada,
CG12746, HP1b, PRL-1, alpha-Man-IIa, dnd, Bap60, RIOK2, Dcps, CG13605, Ocho, CG4658, FBgn0035707, superdeath, ND-SGDH, IntS6, CG42588, CG12106, vri, Fmr1, CG14968, CG43759, Boh2, Tsp26A, mia, Paip2,
Cks30A, CG42748, Bacc, FBgn0000556, Polr3D, Rbf2, CG31510, Clic, cort, Lamtor5, Ac3, meigo, retm, p53, CG3700, CG14130, CG16888, dikar, nxf4, CG3611, Cmtr1, magu, mRpL10, PPP1R15, CG31917,
CG8677, CG4586, capu, CG3823, CG9004, Asator, Alg10, Rab18, DppIII, Atg4a, CG15533, GatC, GstO1, Spn55B, CG17327, CG13445, CG33703, CG13654, KrT95D, pds5, Tnks, Dcr-1, Prosbeta2, CG32099, sordd1,
nonC, ppk5, Cyt-b5, Ccs, tin, CG30484, wcd, Papst2, CG5114, Hmu, Atg14, Bub3, Cep164, Kmn1, CG11837, FBgn0004009, MAGE, ey, CaBP1, CG9674, Myo95E, CG30172, CG34163, CG17996, eco,
HP1D3csd, CG3744, HipHop, CG14182, Ggamma1, RpL7-like, CG12728, Glos, Clamp, Mpp6, Drsl1, RpL35, Prp19, CG7488, miple1, RpS7, IntS10, mute, CG42633, CG11920, Trap1, MED22, FBgn0053139, CG18011, pyd,
Prps, mRpL53, IFT43, CG2129, Lpt, ste24a, ohgt, Bulli, CG9215, Polr2K, CG31522, Tbp, CG7133, Agpat2, CG8032, spt4, Snapin, Bet3, Hsc70-5, ReepB, Uba5, Spt, Trc8, spas, CG9030,
mRpL34, Su(var)3-3, CG12766, Sf3b1, orion, Rpt1, CG6788, CG6674, nocte, CG31542, Sec8, RpL29, nahoda, Ugt36D1, CG13151, Vps11, kz, Agpat1, Irp-1A, alpha-Man-IIb, CG5645, vig2, CG1142, Cds, CG9117,
CG10435, Ppn, CycD, nSyb, ro, puml, CG5958, CG14618, CG10147, CG7135, Cbl, CG5846, D19B, Upf2, Veneno, snRNP-U1-70K, dock, Uch-L5, CG17019, CG4806, CG32318, pasi2, Josd, CG5381, beg,
CG30183, CG13771, Atx-1, FBgn0005630, ND-24, PolD2, Plekhm1, Trpm, PIG-F, CG8042, qkr58E-1, mfrn, VhaAC45, Kyat, Tgi, PpV, WDR79, CG8777, Naus, piwi, CG4390, CG9795, Invadolysin, CG5276, bves,
GLaz, Hml, TP53INP, CG7536, CG10366, CG14610, mal, CG10340, Mcm7, St3, Ogg1, Mtr3, unc-119, CG1317, CG10584, htk, Pep, Camp, PCB, tara, RpS26, CG42363, Rrp6, Agpat4, CG33768,
CG3652, Map205, Su(var)2-HP2, CG32267, CG1074, msl-2, CycA, FeCH, CG11417, P5cr, Mitf, Oseg6, rin, CG1662, DCAF12, pns, CG8243, Prosalpha7, cg, CG1105, TAF1C-like, Fit2, RecQ4, CG15385, Nnf1b,
SCAP, CG34263, FBgn0033342, CG8861, CG2656, CG2218, Ada1-1, CG7565, Sptz, Prx5, Polr2H, Nup93-1, Arpc2, CG31789, nesd, 14-3-3zeta, Tsen2, Xbp1, CG33679, kay, Rim2, CG2321, Sec61alpha, Msp300, Dtwd2,
CG6962, Prosbeta4, aru, CG10254, Rnf146, PGAP1, Polr2J, dj-1beta, CG2909, CG3803, CG31038, dob, RpS27A, Jhbp6, beta-PheRS, Fpps, Tnpo-SR, Galphai, CG15343, Sirup, CG42537, plx, M6, LSm3, CG5214,
CG15771, Eaf, FoxK, Syb, Psf3, Torsin, Sod1, Tfb5, sigmar, CG16786, nonA, Su(var)205, Bili, CG44838, CG14621, CG10026, CG14683, hook, Mlf, Spt5, tral, Hmt-1, Nxf3, CG13937, Uggt,
CG33331, crm, MnM, tyf, Dnaaf4, Zir, CG8389, CG30288, CG2701, Naa15-16, Noa36, FBgn0036125, pod1, CG14221, l(1)G0196, CG13748, sima, qsm, Chmp1, CR10102, promL, BORCS6, CG13101, TfIIFbeta, CG18327,
Sec24AB, Mau2, lawc, CG10764, RpL22, p38a, CG18081, HINT1, Rac2, Trm7-34, CG43867, CG3565, hang, CG42306, PIG-K, Roc2, AOX3, faf, l(2)09851, CG14292, CG17625, O-fut2, maf-S, SkpA, RpL4,
bip1, Kdm3, CCT5, CG7044, modSP, CG5068, Irbp18, CG31195, CG8908, hppy, CG32212, Pdss2, CG11596, CG31139, CG12054, CG3457, CG12499, tinc, Tsen15, NO66, CG6565, CG1674, Mi-2, CG2681, CG17065,
Marf, Axs, Cdep, kat80, CG5004, GLS, Sec5

Targets from modENCODE-24-JAN-11,REDfly-18-JAN-11 (2):
- aurA (aurora A)
- ras (raspberry)
